# solute carrier family 25, member 45/47
KEGG ortholog K15123
Symbol: SLC25A45_47

## Functional classification
KEGG Orthology (KO) > Brite Hierarchies > Protein families: signaling and cellular processes > Transporters
Transporters > Solute carrier family (SLC) > SLC25: Mitochondrial carrier

## Genes in model organisms
Homo sapiens (human): SLC25A45, SLC25A47
Mus musculus (house mouse): Slc25a47, Slc25a45
Rattus norvegicus (rat): Slc25a47, Slc25a45
Danio rerio (zebrafish): slc25a47b, slc25a45, slc25a47a

## Cross-references
TC: 2.A.29

## References
Haitina T et al. Fourteen novel human members of mitochondrial solute carrier family 25 (SLC25) widely expressed in the central nervous system. Genomics 88:779-90 (2006) doi:10.1016/j.ygeno.2006.06.016
Tan MG et al. Cloning and identification of hepatocellular carcinoma down-regulated mitochondrial carrier protein, a novel liver-specific uncoupling protein. J Biol Chem 279:45235-44 (2004) doi:10.1074/jbc.M403683200
